Ortholog: regulating synaptic membrane exocytosis protein 1
KEGG ortholog K15291
Symbol: RIMS1, RIM1

Pathways
- IgSF CAM signaling (map04517)
- Synaptic vesicle cycle (map04721)
- Retrograde endocannabinoid signaling (map04723)

Functional classification
- KEGG Orthology (KO) > Brite Hierarchies > Protein families: genetic information processing > Membrane trafficking
- Membrane trafficking > Exocytosis > Calcium ion-dependent exocytosis > Acrosomal exocytosis proteins
- Membrane trafficking > Exocytosis > Small GTPases and associated proteins > Rab associated proteins

Genes in model organisms
- Homo sapiens (human): RIMS1
- Mus musculus (house mouse): Rims1
- Rattus norvegicus (rat): Rims1
- Danio rerio (zebrafish): rims1a, rims1b

Cross-references
- GO: 0017137

References
- Wang Y et al. Rim is a putative Rab3 effector in regulating synaptic-vesicle fusion. Nature 388:593-8 (1997) PMID:9252191
